Organism: Vibrio parahaemolyticus serotype O3:K6 (strain RIMD 2210633)

Sub-pathway: S-methyl-5-thio-alpha-D-ribose 1-phosphate from S-methyl-5'-thioadenosine (hydrolase route)
Step 1 of 2: 5'-methylthioadenosine/S-adenosylhomocysteine nucleosidase, gene mtnN (VP0479), UniProt Q87SE5, EC 3.2.2.9
  S-adenosyl-L-homocysteine + H2O = S-(5-deoxy-D-ribos-5-yl)-L-homocysteine + adenine [RHEA:17805]
  S-methyl-5'-thioadenosine + H2O = 5-(methylsulfanyl)-D-ribose + adenine [RHEA:13617]
  5'-deoxyadenosine + H2O => 5-deoxy-D-ribose + adenine [RHEA:29859]
  Function: Catalyzes the irreversible cleavage of the glycosidic bond in both 5'-methylthioadenosine (MTA) and S-adenosylhomocysteine (SAH/AdoHcy) to adenine and the corresponding thioribose, 5'-methylthioribose and S-ribosylhomocysteine, respectively. Also cleaves 5'-deoxyadenosine, a toxic by-product of radical S-adenosylmethionine (SAM) enzymes, into 5-deoxyribose and adenine.
  Evidence for the pathway: by sequence model

Pathway: L-methionine biosynthesis via salvage pathway (amino-acid biosynthesis) in Vibrio parahaemolyticus serotype O3:K6 (strain RIMD 2210633).
